Organism: Saccharomyces cerevisiae S288C
Source: CYC2008 curated catalogue

Subunits:
FYV10
GID7
GID8
RMD5
VID24
VID28
VID30
YDL176W

Method: Affinity Capture-MS
References: PMID 16554755

Complex: FBP degradation complex